Organism: Escherichia coli O6:H1 (strain CFT073 / ATCC 700928 / UPEC)

Sub-pathway: sulfite from sulfate
Step 1 of 3: Sulfate adenylyltransferase subunit 2, gene cysD (c3319), UniProt Q8FEJ0, EC 2.7.7.4
  sulfate + ATP + H(+) = adenosine 5'-phosphosulfate + diphosphate [RHEA:18133]
  Evidence for the pathway: by sequence model
Step 1 of 3: Sulfate adenylyltransferase subunit 1, gene cysN (c3318), UniProt Q8FEJ1, EC 2.7.7.4
  sulfate + ATP + H(+) = adenosine 5'-phosphosulfate + diphosphate [RHEA:18133]
  Function: With CysD forms the ATP sulfurylase (ATPS) that catalyzes the adenylation of sulfate producing adenosine 5'-phosphosulfate (APS) and diphosphate, the first enzymatic step in sulfur assimilation pathway. APS synthesis involves the formation of a high-energy phosphoric-sulfuric acid anhydride bond driven by GTP hydrolysis by CysN coupled to ATP hydrolysis by CysD.
  Evidence for the pathway: by sequence model
Step 2 of 3: Adenylyl-sulfate kinase, gene cysC (c3317), UniProt Q8FEJ2, EC 2.7.1.25
  adenosine 5'-phosphosulfate + ATP = 3'-phosphoadenylyl sulfate + ADP + H(+) [RHEA:24152]
Step 3 of 3: Phosphoadenosine 5'-phosphosulfate reductase, gene cysH (c3321), UniProt Q8FEI9, EC 1.8.4.8
  [thioredoxin]-disulfide + sulfite + adenosine 3',5'-bisphosphate + 2 H(+) = [thioredoxin]-dithiol + 3'-phosphoadenylyl sulfate [RHEA:11724]
  Location: Cytoplasm
  Function: Catalyzes the formation of sulfite from phosphoadenosine 5'-phosphosulfate (PAPS) using thioredoxin as an electron donor.
  Evidence for the pathway: by sequence model

Sub-pathway: hydrogen sulfide from sulfite (NADPH route)
Step 1 of 1: Sulfite reductase [NADPH] hemoprotein beta-component, gene cysI (c3322), UniProt Q8FEI8, EC 1.8.1.2
  hydrogen sulfide + 3 NADP(+) + 3 H2O = sulfite + 3 NADPH + 4 H(+) [RHEA:13801]
  Cofactors: siroheme, [4Fe-4S] cluster
  Function: Component of the sulfite reductase complex that catalyzes the 6-electron reduction of sulfite to sulfide. This is one of several activities required for the biosynthesis of L-cysteine from sulfate.
  Evidence for the pathway: by sequence model
Step 1 of 1: Sulfite reductase [NADPH] flavoprotein alpha-component, gene cysJ (c3323), UniProt Q8FEI7, EC 1.8.1.2
  hydrogen sulfide + 3 NADP(+) + 3 H2O = sulfite + 3 NADPH + 4 H(+) [RHEA:13801]
  Cofactors: FAD, FMN
  Function: Component of the sulfite reductase complex that catalyzes the 6-electron reduction of sulfite to sulfide. This is one of several activities required for the biosynthesis of L-cysteine from sulfate. The flavoprotein component catalyzes the electron flow from NADPH -> FAD -> FMN to the hemoprotein component.
  Evidence for the pathway: by sequence model

Pathway: hydrogen sulfide biosynthesis (sulfur metabolism) in Escherichia coli O6:H1 (strain CFT073 / ATCC 700928 / UPEC).
